Positive regulation of epidermal growth factor receptor signaling pathway 1 (Mouse)
GO-CAM causal activity model. Organism: Mus musculus.

Activities in causal order:
1. protein tyrosine kinase activity, enabled by Egfr [sequence orthology: PMID 11894095]
   input: Cbl
   part of: negative regulation of epidermal growth factor receptor signaling pathway [PMID 11894095]
   directly positively regulates (+) step 6 (Cbl ubiquitin protein ligase activity) [sequence orthology: PMID 11894095]
   provides input for step 5 (Sh3kbp1 molecular adaptor activity)
2. protein tyrosine kinase activity, enabled by Egfr [direct assay: PMID 15962011]
   directly positively regulates (+) step 3 (Spry2 enzyme inhibitor activity) [direct assay: PMID 15962011]
3. enzyme inhibitor activity, enabled by Spry2 [mutant phenotype: PMID 15962011]
   part of: positive regulation of epidermal growth factor receptor signaling pathway [PMID 15962011]
   directly negatively regulates (-) step 6 (Cbl ubiquitin protein ligase activity) [mutant phenotype: PMID 15962011]
   directly positively regulates (+) step 4 (Spry2 molecular function inhibitor activity) [direct assay: PMID 15962011]
4. molecular function inhibitor activity, enabled by Spry2 [mutant phenotype: PMID 15962011]
   part of: positive regulation of epidermal growth factor receptor signaling pathway [PMID 15962011]
   directly negatively regulates (-) step 5 (Sh3kbp1 molecular adaptor activity) [mutant phenotype: PMID 15962011]
5. molecular adaptor activity, enabled by Sh3kbp1 [sequence orthology: PMID 11894095]
   input: Cbl [PMID 11894095]; Sh3gl2 [PMID 11894095]
   part of: ubiquitin-dependent endocytosis (part of ubiquitin-dependent protein catabolic process) [PMID 11894095]
6. ubiquitin protein ligase activity, enabled by Cbl [mutant phenotype: PMID 15962011]
   input: Egfr [PMID 15962011]
   part of: negative regulation of epidermal growth factor receptor signaling pathway [PMID 12754251]; ubiquitin-dependent protein catabolic process
7. positive regulation of epidermal growth factor receptor signaling pathway
   positively regulates (+) epidermal growth factor receptor signaling pathway
8. negative regulation of epidermal growth factor receptor signaling pathway
   negatively regulates (-) epidermal growth factor receptor signaling pathway

Gene products: Cbl, Egfr, Sh3gl2, Sh3kbp1, Spry2